# Acyl-CoA dehydrogenase family member 10 (gene ACAD10, UniProt Q6JQN1, HMDBP03234, locus 12q24.12); also called ACAD-10

Organism: Homo sapiens
Type: enzyme
Location: Cytoplasmic
General function: Involved in acyl-CoA dehydrogenase activity
Specific function: May function as oxidoreductase
Domains: Acyl-CoA_dh_1 (PF00441), Acyl-CoA_dh_M (PF02770), Acyl-CoA_dh_N (PF02771), Hydrolase (PF00702), APH (PF01636)

## Associated metabolites
Palmityl-CoA; Heptadecanoyl CoA; Stearoyl-CoA; Eicosanoyl-CoA; Acetyl-CoA; Propionyl-CoA; Butyryl-CoA; Pentanoyl-CoA; Heptanoyl-CoA; Octanoyl-CoA; Nonanoyl-CoA; Decanoyl-CoA (n-C10:0CoA); Undecanoyl-CoA; Lauroyl-CoA; Tetracosanoyl-CoA; Crotonoyl-CoA; Glutaconyl-CoA; trans-2-Hexenoyl-CoA; (2E)-Octenoyl-CoA; (2E)-Decenoyl-CoA; (2E)-Tetradecenoyl-CoA; 3Z-dodecenoyl-CoA; (2E)-Dodecenoyl-CoA; Isobutyryl-CoA; 2-Methylhexanoyl-CoA; Isovaleryl-CoA; Pristanoyl-CoA; 2-Methylbutyryl-CoA; Acrylyl-CoA; (2E)-Hexadecenoyl-CoA; trans-Octadec-2-enoyl-CoA; Hexanoyl-CoA

## Gene Ontology
Function: oxidoreductase activity; adenyl nucleotide binding; purine nucleoside binding; nucleoside binding; hydrolase activity; catalytic activity; binding; fad or fadh2 binding; oxidoreductase activity, acting on the ch-ch group of donors; acyl-coa dehydrogenase activity
Process: oxidation reduction; metabolic process

## References
PMID 14702039, PMID 15489334, PMID 15560374